Pathway figure: Systems-level regulation of metabolic genes by Met TFs
Paper: Perturbation-based analysis and modeling of combinatorial regulation in the yeast sulfur assimilation pathway. R. Scott McIsaac, et al. Mol Biol Cell. 2012 Aug 1;23(15):2993-3007. PMC3408425, FIGURE 9:
Text mining of the figure suggests these Homo sapiens genes: CDS1, POT1, MDH2, ACO2, MT-RNR1, RNR1, MT-RNR2, RNR2, GPX1, GUK1, RNR3, RNR4, IDH1

Caption: Systems-level regulation of metabolic genes by Met TFs. The schematic represents an overview of yeast metabolism. Genes are first colored according to their promoter type. A promoter can contain a Cbf1p motif (blue), a Met31p/Met32p motif (green), joint (red), or neither (no color). Motifs were mapped to promoters using the MAST algorithm. Second, genes that have expression changes in response to several different perturbations are marked with colored boxes. Significant responses to Met4p or Cbf1p induction are marked in red and orange, respectively, and significant differences between met31∆met32∆/control or cbf1∆/control experiments are marked in purple and cyan, respectively. Finally, significant differences in expression in response to induction of Met31p and Met32p are marked in brown. Significance was determined using linear regression and template matching as described in Materials and Methods. Genes repressed by Met4p are marked with an asterisk. While MET6 is a joint target, it is deleted in all strains (marked by a dagger). In addition, SUL1 and PDC6 are marked with a dagger because MAST did not detect a Cbf1p-binding site in the promoter of either gene. However, it was previously shown that the promoters of these genes each contain a noncanonical Cbf1p-binding site ().
